A KEGG ortholog group

## Pathways
- Virion - Hepatitis viruses (map03272)
- Lysosome (map04142)
- Phagosome (map04145)
- Proteoglycans in cancer (map05205)

## Functional classification
- KEGG Orthology (KO) > Brite Hierarchies > Protein families: signaling and cellular processes > Exosome
- KEGG Orthology (KO) > Brite Hierarchies > Protein families: signaling and cellular processes > CD molecules
- Exosome > Exosomal proteins > Proteins found in most exosomes
- CD molecules > Proteins

This ortholog is CD63 antigen.
KEGG ortholog K06497
Symbol: CD63, MLA1, TSPAN30

## Genes in model organisms
- Homo sapiens (human): CD63
- Mus musculus (house mouse): Cd63
- Drosophila melanogaster (fruit fly): Tsp42Ee, Tsp42Ed, Tsp42Eb, Tsp42Ea, CG30160, Tsp39D, Tsp29Fa
- Caenorhabditis elegans (nematode): tsp-7
- Rattus norvegicus (rat): Cd63
- Danio rerio (zebrafish): cd63

## References
- Hotta H et al. Molecular cloning and characterization of an antigen associated with early stages of melanoma tumor progression. Cancer Res 48:2955-62 (1988) PMID:3365686
- Jung KK et al. Identification of CD63 as a tissue inhibitor of metalloproteinase-1 interacting cell surface protein. EMBO J 25:3934-42 (2006) doi:10.1038/sj.emboj.7601281
